CYP2C9 (cytochrome P450, family 2, subfamily C, polypeptide 9)
Signalling relations curated in SPIKE. Organism: Homo sapiens.

Upstream: VDR activates (+) CYP2C9 by transcription regulation [Drocourt 2002, PMID 11991950]
Upstream: HNF4A regulates (effect not stated) CYP2C9 by transcription regulation [Kawashima 2006, PMID 16540586]